Compound: Membrane-derived-oligosaccharide 6-(glycerophospho)-D-glucose
KEGG compound C04809

Reactions:
Phosphatidylglycerol + Membrane-derived-oligosaccharide D-glucose <=> 1,2-Diacyl-sn-glycerol + Membrane-derived-oligosaccharide 6-(glycerophospho)-D-glucose (R04511, EC 2.7.8.20)

Comment:
Generic compound in reaction hierarchy

Cross-references:
PubChem: 7371
